(S)-limonene 7-monooxygenase
KEGG ortholog K07382
EC: 1.14.14.52

Reactions catalysed
  (S)-Limonene + [Reduced NADPH---hemoprotein reductase] + Oxygen <=> (-)-Perillyl alcohol + [Oxidized NADPH---hemoprotein reductase] + H2O (R02470)

Pathways
  Monoterpenoid biosynthesis (map00902)
  Limonene and pinene degradation (map00903)
  Biosynthesis of secondary metabolites (map01110)

Functional classification
  Enzymes > 1. Oxidoreductases > 1.14  Acting on paired donors, with incorporation or reduction of molecular oxygen > 1.14.14  With reduced flavin or flavoprotein as one donor, and incorporation of one atom of oxygen into the other donor > 1.14.14.52  (S)-limonene 7-monooxygenase

Cross-references
  GO: 0018676

References
  Mau CJ et al. A candidate cDNA clone for (-)-limonene-7-hydroxylase from Perilla frutescens. Phytochemistry 71:373-9 (2010) doi:10.1016/j.phytochem.2009.12.002
  Karp F et al. Monoterpene biosynthesis: specificity of the hydroxylations of (-)-limonene by enzyme preparations from peppermint (Mentha piperita), spearmint (Mentha spicata), and perilla (Perilla frutescens) leaves. Arch Biochem Biophys 276:219-26 (1990) PMID:2297225
